subcellular localization of smtnl (D.rerio)
GO-CAM causal activity model. Organism: Danio rerio.
Gene products: smtnl2

Other statements:
- smtnl2 (located in bicellular tight junction) [direct assay: PMID 33275893]
- smtnl2 (located in cytoplasm) [direct assay: PMID 33275893]
- smtnl2 (located in subapical part of cell) [direct assay: PMID 33275893]